Permethrin
Oryctolagus cuniculus, Comparative Toxicogenomics Database, MeSH D026023

Interactions in context:
- CES1 protein results in increased hydrolysis of Permethrin (PMID 16387282)
- CES2 protein results in increased hydrolysis of Permethrin (PMID 16387282)
